Reaction catalysed:
- an 8-hydroxyfurocoumarin + S-adenosyl-L-methionine = an 8-methoxyfurocoumarin + S-adenosyl-L-homocysteine + H(+)
- xanthotoxol + S-adenosyl-L-methionine = xanthotoxin + S-adenosyl-L-homocysteine + H(+)
Rhea reactions: xanthotoxol + S-adenosyl-L-methionine = xanthotoxin + S-adenosyl-L-homocysteine + H(+) (RHEA:17901); an 8-hydroxyfurocoumarin + S-adenosyl-L-methionine = an 8-methoxyfurocoumarin + S-adenosyl-L-homocysteine + H(+) (RHEA:21244)
Pathways recorded on its proteins:
- Aromatic compound metabolism (1)
- Secondary metabolite biosynthesis (1)

Swiss-Prot proteins (1 in 1 organisms):
- Kitagawia praeruptora (Peucedanum praeruptorum): COMT-S (A0A4P8DY91)

This is EC 2.1.1.70, 8-hydroxyfuranocoumarin 8-O-methyltransferase.
Other names: furanocoumarin 8-methyltransferase; furanocoumarin 8-O-methyl-transferase; xanthotoxol 8-O-methyltransferase; XMT
Class: Transferases (EC 2.-.-.-) > Transferring one-carbon groups (EC 2.1.-.-) > Methyltransferases (EC 2.1.1.-)
Comments:
- Converts xanthotoxol into xanthotoxin, which has therapeutic potential in the treatment of psoriasis as it has photosensitizing and antiproliferative activities.
- Methylates the 8-hydroxy group of some hydroxy- and methylcoumarins, but has little activity on non-coumarin phenols.
- See also EC 2.1.1.69.
- Formerly EC 2.1.1.93.
